CstF (CstF [nucleoplasm])
Signalling relations curated in SPIKE. Organism: Homo sapiens.
Generated from Reactome CstF__nucleoplasm_1
leavage stimulator factor (poly-A site)

- Complex with members: CSTF2, CSTF1, CSTF3
- Member of: Cleavage and Polyadenylation Complex (complex)
- Upstream: SYMPK activates (+) CstF by physical interaction, acting on CSTF1 [Takagaki 2000, PMID 10669729]
- Downstream: CstF activates (+) Downstream U/GU-rich element by physical interaction [Neilson 2010, PMID 20211174]
- Interacts with: CPSF [PMID 20211174]; CF I [PMID 20211174]